MNXR166946: reaction in the MetaNetX namespace

Reaction: a (3S)-3-hydroxyacyl-CoA (MNXM729189) = a (3R)-3-hydroxyacyl-CoA (MNXM731619)
Not balanced or not checked.
Compounds:
- a (3S)-3-hydroxyacyl-CoA (MNXM729189; chebi:57318), C24H35N7O18P3S*, charge -4, SMILES [*][C@H](O)CC(=O)SCCNC(=O)CCNC(=O)[C@H](O)C(C)(C)COP(=O)([O-])OP(=O)([O-])OC[C@H]1O[C@@H](N2C=NC3=C2N=CN=C3N)[C@H](O)[C@@H]1OP(=O)([O-])[O-]
- a (3R)-3-hydroxyacyl-CoA (MNXM731619; chebi:57319), C24H35N7O18P3S*, charge -4, SMILES [*][C@@H](O)CC(=O)SCCNC(=O)CCNC(=O)[C@H](O)C(C)(C)COP(=O)([O-])OP(=O)([O-])OC[C@H]1O[C@@H](N2C=NC3=C2N=CN=C3N)[C@H](O)[C@@H]1OP(=O)([O-])[O-]

The same reaction in each source database:
- Rhea 34083: a (3R)-3-hydroxyacyl-CoA = a (3S)-3-hydroxyacyl-CoA
